Reaction: UDP + H(+) + a glucosylceramide = a ceramide + UDP-alpha-D-glucose
Mass and charge balanced.
Compounds:
- UDP (MNXM1102128; chebi:58223), C9H11N2O12P2, charge -3, SMILES O=C1C=CN([C@@H]2O[C@H](COP(=O)([O-])OP(=O)([O-])[O-])[C@@H](O)[C@H]2O)C(=O)N1
- H(+) (MNXM1; mnx:PROTON), H, charge 1, SMILES [H+]
- a glucosylceramide (MNXM728857; metacycM:Glucosyl-ceramides), C10H17NO8*2, charge 0, SMILES [*]C(=O)N[C@@H](CO[C@@H]1O[C@H](CO)[C@@H](O)[C@H](O)[C@H]1O)[C@@H]([*])O
- a ceramide (MNXM1106782; metacycM:Ceramides), C4H7NO3*2, charge 0, SMILES [*]C(=O)N[C@@H](CO)[C@@H]([*])O
- UDP-alpha-D-glucose (MNXM1364019; chebi:58885), C15H22N2O17P2, charge -2, SMILES O=C1C=CN([C@@H]2O[C@H](COP(=O)([O-])OP(=O)([O-])O[C@H]3O[C@H](CO)[C@@H](O)[C@H](O)[C@H]3O)[C@@H](O)[C@H]2O)C(=O)N1

The same reaction in each source database:
- MetaCyc: UDP-alpha-D-glucose + a ceramide => a glucosylceramide + UDP + H+

Names: ceramide glucosyltransferase
EC numbers: 2.4.1.80 (ceramide glucosyltransferase)
Source identifiers: MetaCyc RXN-18272
MetaNetX MNXR152266
